Relations of Homo sapiens AMMECR1LP1 in Comparative Toxicogenomics Database, through Pathway Commons

AMMECR1LP1 is affected by niclosamide [PMID 36318118].